Nanoparticles (NPs)-mediated systemic mRNA delivery to reverse trastuzumab resistance for effective breast cancer therapy
Nanoparticles (NPs)-mediated systemic mRNA delivery to reverse trastuzumab resistance for effective breast cancer therapy. Zhihui Dong, et al. Acta Pharm Sin B. 2023 Mar;13(3):955-966. PMC10031380, S1

Schematic illustration of TME pH-responsive mRNA delivery NP platform for the reversal of trastuzumab resistance and effective BCa therapy. In this NP platform, the amphiphilic cationic lipid-like compound G0-C14 could bind PTEN mRNA to form G0-C14/mRNA complexes (a), which could be then embedded into the hydrophobic cores of NPs made with the TME pH-responsive block copolymer Meo-PEG-Dlinkm-PLGA (b). After intravenous administration (c), the PTEN mRNA-loaded NPs could extravasate from leaky tumor vasculature and accumulate in the tumor tissue. With the TME pH-triggered detachment of PEG chains from the NP surface (d), the encapsulated PTEN mRNA could be efficiently internalized by trastuzumab-resistant HER2-positive BCa cells (e, f), which could thus block the activity of PI3K/Akt signaling pathway via up-regulating PTEN expression (g), leading to the reversal of trastuzumab resistance (h) and significant inhibition of tumor growth of trastuzumab-resistant HER2-positive BCa.

Candidate Homo sapiens genes, from OCR of the figure and alias matching: ERBB2, PTEN, PIK3CA, PIK3CB, PIK3CD, PIK3CG, PIK3R3, PIK3R4, PIK3R5, PIK3R6, PIK3R1, PIK3R2, AKT1, AKT2, AKT3
